Reaction: S-Adenosyl-L-methionine + 3,4-Dihydroxyphenylacetate <-> S-Adenosyl-L-homocysteine + Homovanillate (SABIO-RK)